# (Gal)2 (GalNAc)1 (Glc)1 (Kdo)1 (Lgro-manHep)1 (Neu5Ac)2 (P)1
KEGG glycan G04116

## Properties
  Mass: 1782.5
  Composition: (Gal)2 (GalNAc)1 (Glc)1 (Kdo)1 (Lgro-manHep)1 (Neu5Ac)2 (P)1

## Cross-references
  CCSD
  GlyTouCan: G48532CG
  JCGGDB: JCGG-STR010707
